Regulon: AraQ regulon
Organism: Bifidobacterium bifidum NCIMB 41171
Source: RegPrecise 3
Regulator type: Transcription factor
Size: 13 genes in 9 operons
Method: comparative genomics reconstruction; positions are relative to the first gene's start codon
Biological process: Central carbohydrate metabolism; Arabinose utilization; Arabinose oligosaccharide utilization
Regulator family: LacI
Regulator locus tag: BbifN4_010100001372
Regulog: AraQ - Bifidobacteriaceae

Regulated operons:
Operon gap
  Site: ATTTGTTAGCGTTAACGGAA at -155 (score 5.3)
  gap (BbifN4_010100002494): NAD-dependent glyceraldehyde-3-phosphate dehydrogenase (EC 1.2.1.12)
Operon ldh
  Site: GTCTGTGAGCGTTCACAACA at -163 (score 5.8)
  ldh (BbifN4_010100002254): L-lactate dehydrogenase (EC 1.1.1.27)
Operon galM
  Site: GATAGCGAGCGGTAACAATA at -44 (score 4.5)
  galM (BbifN4_010100002474): Aldose 1-epimerase (EC 5.1.3.3)
Operon pyk
  Site: AGATGTGAGCGCTCACAACA at -131 (score 6.1)
  pyk (BbifN4_010100003349): Pyruvate kinase (EC 2.7.1.40)
Operon tkt-tal
  Site: ACTTGTGAGCGCTAACATAA at -159 (score 5.8)
  tkt (BbifN4_010100004774): Transketolase (EC 2.2.1.1)
  tal (BbifN4_010100004779): Transaldolase (EC 2.2.1.2)
Operon araQ
  Site: ATCTGTGAGCGCTCACGCGT at -122 (score 5.4)
  araQ (BbifN4_010100001372): Transcriptional regulator of central carbohydrate metabolism, LacI family
Operon eno
  Site: GAATGTTAGCGCTCATATTA at -105 (score 5.3)
  eno (BbifN4_010100003174): Enolase (EC 4.2.1.11)
Operon gatC-lyxK-sgaU-araD
  Site: ATATGTGAGCGCTCCCAATT at -238 (score 5.5)
  gatC (BbifN4_010100001337): putative PTS system, galactitol-specific IIC component
  lyxK (BbifN4_010100001342): L-xylulose kinase (EC 2.7.1.-)
  sgaU (BbifN4_010100001347): L-xylulose 5-phosphate 3-epimerase (EC 5.1.3.-)
  araD (BbifN4_010100001352): L-ribulose-5-phosphate 4-epimerase (EC 5.1.3.4)
Operon sgaR
  Site: AATTGGGAGCGCTCACATAT at -130 (score 5.5)
  sgaR (BbifN4_010100001332): Putative transcriptional regulator of L-ascorbate utilization, SorC family
